# Odanacatib (JAN/USAN)
KEGG drug D08955

[Properties]
- Formula: C25H27F4N3O3S
- Exact mass: 525.1709
- Mol weight: 525.56

[Efficacy]
- Osteoporosis agent, Cathepsin K inhibitor

[Targets]
- CTSK

[Pathways of the targets]
- Lysosome (hsa04142)
- Osteoclast differentiation (hsa04380)
- Toll-like receptor signaling pathway (hsa04620)
- Rheumatoid arthritis (hsa05323)

[Classification]
- Target-based classification of drugs > Peptidases and inhibitors > Cysteine peptidases > Papain family > CTSK

[Cross-references]
- CAS: 603139-19-1
- PubChem: 96025638
- LigandBox: D08955
